Organism: Homo sapiens

Regulation collected from pathway and interaction resources:
1. AR (Androgen receptor) regulates transcription of [this gene product] [HTRIdb; PMID 20610535]
2. Transcription factors without a cited paper, each regulates transcription of [this gene product]: E2F2 [HOCOMOCO, RegNetwork, TRED, DoRothEA confidence C]
3. Binding partners, no direction known: ALG2 [HINT, HPRD; PMID 12445460, 12804766]; CALCOCO2 [IntAct, SPIKE; PMID 16189514, 25416956, 17145710]; CEP55 [HuRI, IntAct; PMID 25416956, 32296183]; DAZAP2 [HuRI, IntAct, SPIKE; PMID 16189514, 19060904, 32296183, 17145710]; FOXR2 [HuRI, IntAct; PMID 25416956, 31515488, 32296183]; KLHL12 [ELM, HINT, HuRI, InnateDB, IntAct; PMID 27716508, 32574548, 30190310, 16189514, 25416956, 32296183]; PDCD6 [HINT, HPRD, HuRI, IntAct, Lit-BM-17, SPIKE; PMID 27716508, 33961781, 35120648, 35271311, 11278427, 16189514, 21988832, 25416956, 32296183, 17145710]; TFG [HuRI, IntAct; PMID 25416956, 32296183]

Intercellular roles and location: intracellular

Target: PEF1
Identifier: Q9UBV8
Protein name: Peflin